The native and heterologous metabolic pathway for salicylate 2-O-Beta-D-glucoside (SAG) biosynthesis established within E
Engineering Heterologous Production of Salicylate Glucoside and Glycosylated Variants. Ruiquan Qi, et al. Front Microbiol. 2018;9:2241. PMC6158457, F1

The native and heterologous metabolic pathway for salicylate 2-O-β-D-glucoside (SAG) biosynthesis established within E. coli. The native TyrA, PheA, Pgm, and GalU steps were either deleted or over-expressed (bold); whereas the heterologous Irp9 and Ugt74F1 steps were introduced from Yersinia enterocolitica and Arabidopsis thaliana, respectively.
